Curated chemical-gene interactions, Comparative Toxicogenomics Database
Organism: Homo sapiens

The compound results in decreased expression of:
- MIR1270, MIR129-2, MIR1302-1, MIR1302-10, MIR1302-11, MIR1302-2, MIR1302-3, MIR1302-4, MIR1302-5, MIR1302-6, MIR1302-7, MIR1302-8, MIR1302-9, MIR130A, MIR130B, MIR217, MIR301A, MIR302A, MIR30B, MIR324, MIR34A, MIR361, MIR501, MIR532, MIR577, MIR99B (PMID 35134991)

The compound results in increased expression of:
- MIR1243, MIR1301, MIR1305, MIR362, MIR411, MIR601, MIR875 (PMID 35134991)

The compound results in decreased expression of mRNA:
- MAPK3, MAPK8, PRKCD, PRKCE (PMID 28780155)
- CNN1, TAGLN (PMID 15380616)

The compound results in decreased expression of protein:
- CNN1 (PMID 15380616)
- SOD2 (PMID 15330761)
- YY1 (PMID 32363662)

The compound results in increased expression of mRNA:
- RB1, SP1 (PMID 14653808)

The compound results in increased expression of protein:
- RB1, SP1 (PMID 14653808)

The compound results in decreased activity of protein:
- IL5 (PMID 12562334)

The compound results in increased activity of protein:
- NTS (PMID 18313772)

Interactions in context:
- the compound inhibits the reaction [Tetradecanoylphorbol Acetate results in decreased expression of ABCB4 mRNA] (PMID 11331069)
- the compound inhibits the reaction [VEGFA protein results in increased expression of ACE protein] (PMID 11158990)
- the compound inhibits the reaction [AGT protein results in increased expression of KDR mRNA] (PMID 15005273)
- the compound inhibits the reaction [P2RY1 protein results in increased phosphorylation of and results in increased activity of AKT1 protein] (PMID 16236484)
- the compound results in decreased phosphorylation of and results in decreased activity of AKT1 protein (PMID 16236484)
- the compound inhibits the reaction [Calcimycin results in increased phosphorylation of and results in increased activity of ALOX5 protein] (PMID 10779545)
- the compound inhibits the reaction [Tetradecanoylphorbol Acetate promotes the reaction [benz(a)anthracene results in increased expression of AREG mRNA]] (PMID 22643241)
- the compound inhibits the reaction [INS protein results in increased expression of ATP1A1 protein] (PMID 22162761)
- the compound inhibits the reaction [NPS R-467 promotes the reaction [Calcium results in increased phosphorylation of CASR protein]] (PMID 17376781)
- the compound inhibits the reaction [Glucose results in increased expression of CCN2 mRNA] (PMID 10026205)
- the compound inhibits the reaction [4-phenylenediamine results in increased expression of CD86 protein] (PMID 24136171)
- the compound inhibits the reaction [diethyl maleate results in increased expression of CD86 protein] (PMID 24136171)
- the compound inhibits the reaction [Dinitrochlorobenzene results in increased expression of CD86 protein] (PMID 24136171)
- the compound inhibits the reaction [puag-haad results in increased expression of CDX2 mRNA] (PMID 28780155)
- the compound inhibits the reaction [puag-haad results in increased expression of CDX2 protein] (PMID 28780155)
- the compound inhibits the reaction [puag-haad results in increased expression of CLDN1 mRNA] (PMID 28780155)
- the compound inhibits the reaction [Formaldehyde results in increased phosphorylation of CREB1 protein] (PMID 22138297)
- the compound inhibits the reaction [Tretinoin results in increased phosphorylation of CREB1 protein] (PMID 16280361)
- the compound inhibits the reaction [Aflatoxin B1 results in increased expression of CRH mRNA] (PMID 26026912)
- the compound inhibits the reaction [kaempferol results in increased secretion of CSF2 protein] (PMID 18346843)
- the compound inhibits the reaction [Quercetin results in increased secretion of CSF2 protein] (PMID 18346843)
- the compound inhibits the reaction [Tetradecanoylphorbol Acetate inhibits the reaction [benz(a)anthracene results in increased expression of CXCL12 mRNA]] (PMID 22643241)
- the compound affects the reaction [4-phenylenediamine results in increased expression of CXCL8 protein] (PMID 24136171)
- the compound affects the reaction [Dinitrochlorobenzene results in increased expression of CXCL8 protein] (PMID 24136171)
- the compound inhibits the reaction [diethyl maleate results in increased expression of CXCL8 protein] (PMID 24136171)
- the compound inhibits the reaction [Neurotensin results in increased expression of CXCL8 mRNA] (PMID 17000667)
- the compound inhibits the reaction [Neurotensin results in increased expression of CXCL8 protein] (PMID 17000667)
- the compound inhibits the reaction [sodium arsenite results in increased expression of CXCL8 mRNA] (PMID 18182400)
- the compound inhibits the reaction [Irinotecan metabolite results in increased phosphorylation of EGFR protein] (PMID 15723263)
- the compound inhibits the reaction [Irinotecan results in increased phosphorylation of EGFR protein] (PMID 15723263)
- the compound inhibits the reaction [Tetradecanoylphorbol Acetate results in increased cleavage of ERBB4 protein] (PMID 9685416)
- the compound inhibits the reaction [indoleacetic acid results in increased expression of F3 mRNA] (PMID 30324315)
- the compound inhibits the reaction [indoleacetic acid results in increased expression of F3 protein] (PMID 30324315)
- the compound inhibits the reaction [[Dopamine co-treated with SLC6A3 protein] results in increased expression of FOS protein] (PMID 12112414)
- the compound promotes the reaction [GRP protein modified form results in increased chemical synthesis of Inositol Phosphates] (PMID 18313772)
- the compound inhibits the reaction [HGF protein results in increased expression of MMP9 mRNA] (PMID 12745093)
- the compound inhibits the reaction [Glucose results in increased expression of ICAM1 mRNA] (PMID 16285992)
- the compound inhibits the reaction [Glucose results in increased expression of ICAM1 protein] (PMID 16285992)
- the compound inhibits the reaction [Norepinephrine promotes the reaction [NFKB1 protein binds to ICAM1 promoter]] (PMID 23114885)
- the compound inhibits the reaction [Norepinephrine promotes the reaction [REL protein binds to ICAM1 promoter]] (PMID 23114885)
- the compound inhibits the reaction [Formaldehyde results in increased expression of IL11 mRNA] (PMID 22138297)
- the compound inhibits the reaction [Tetradecanoylphorbol Acetate results in increased expression of IL11 mRNA] (PMID 22138297)
- the compound inhibits the reaction [Busulfan results in increased expression of INHBA mRNA] (PMID 12966370)
- the compound inhibits the reaction [Busulfan results in increased expression of INHBA protein] (PMID 12966370)
- the compound inhibits the reaction [INS protein results in increased phosphorylation of and results in increased activity of MAPK1 protein] (PMID 22162761)
- the compound inhibits the reaction [INS protein results in increased phosphorylation of and results in increased activity of MAPK3 protein] (PMID 22162761)
- the compound inhibits the reaction [ITGB2 protein results in increased activity of RAP1A protein] (PMID 16963453)
- the compound inhibits the reaction [Tetradecanoylphorbol Acetate results in increased expression of and results in increased activity of JUN protein] (PMID 18628248)
- the compound inhibits the reaction [Tetradecanoylphorbol Acetate results in increased expression of and results in increased phosphorylation of JUN protein] (PMID 18628248)
- the compound inhibits the reaction [lead acetate results in increased phosphorylation of and results in increased activity of MAP2K1 protein] (PMID 11861786)
- the compound inhibits the reaction [lead acetate results in increased phosphorylation of and results in increased activity of MAP2K2 protein] (PMID 11861786)
- [the compound co-treated with Wortmannin] inhibits the reaction [Zinc results in increased phosphorylation of MAPK1 protein] (PMID 20522546)
- the compound inhibits the reaction [Acrylonitrile results in increased phosphorylation of MAPK1 protein] (PMID 17080406)
- the compound inhibits the reaction [[Arsenic Trioxide co-treated with Tetradecanoylphorbol Acetate] results in increased phosphorylation of and results in increased activity of MAPK1 protein] (PMID 14610070)
- the compound inhibits the reaction [Fenretinide results in increased phosphorylation of MAPK1 protein] (PMID 16407847)
- the compound inhibits the reaction [lead acetate results in increased phosphorylation of and results in increased activity of MAPK1 protein] (PMID 11861786)
- the compound inhibits the reaction [NRG1 protein alternative form results in increased phosphorylation of and results in increased activity of MAPK1 protein] (PMID 15231676)
- the compound inhibits the reaction [Permethrin results in increased phosphorylation of MAPK1 protein] (PMID 30205134)
- the compound inhibits the reaction [Tetradecanoylphorbol Acetate results in increased phosphorylation of MAPK1 protein] (PMID 18628248)
- the compound inhibits the reaction [Zinc results in increased phosphorylation of MAPK1 protein] (PMID 20522546)
- the compound inhibits the reaction [Fenretinide results in increased phosphorylation of MAPK14 protein] (PMID 16407847)
- [the compound co-treated with Wortmannin] inhibits the reaction [Zinc results in increased phosphorylation of MAPK3 protein] (PMID 20522546)
- the compound inhibits the reaction [Acrylonitrile results in increased phosphorylation of MAPK3 protein] (PMID 17080406)
- the compound inhibits the reaction [[Arsenic Trioxide co-treated with Tetradecanoylphorbol Acetate] results in increased phosphorylation of and results in increased activity of MAPK3 protein] (PMID 14610070)
- the compound inhibits the reaction [Fenretinide results in increased phosphorylation of MAPK3 protein] (PMID 16407847)
- the compound inhibits the reaction [lead acetate results in increased phosphorylation of and results in increased activity of MAPK3 protein] (PMID 11861786)
- the compound inhibits the reaction [NRG1 protein alternative form results in increased phosphorylation of and results in increased activity of MAPK3 protein] (PMID 15231676)
- the compound inhibits the reaction [Permethrin results in increased phosphorylation of MAPK3 protein] (PMID 30205134)
- the compound inhibits the reaction [puag-haad results in increased expression of MAPK3 mRNA] (PMID 28780155)
- the compound inhibits the reaction [Tetradecanoylphorbol Acetate results in increased phosphorylation of and results in increased activity of MAPK3 protein] (PMID 23288142)
- the compound inhibits the reaction [Tetradecanoylphorbol Acetate results in increased phosphorylation of MAPK3 protein] (PMID 18628248)
- the compound inhibits the reaction [Zinc results in increased phosphorylation of MAPK3 protein] (PMID 20522546)
- the compound inhibits the reaction [puag-haad results in increased expression of MAPK8 mRNA] (PMID 28780155)
- the compound inhibits the reaction [Tetradecanoylphorbol Acetate results in increased activity of MMP9 protein] (PMID 19447859)
- the compound inhibits the reaction [Tetradecanoylphorbol Acetate results in increased expression of and results in increased activity of MMP9 protein] (PMID 23288142)
- the compound inhibits the reaction [Tetradecanoylphorbol Acetate results in increased secretion of MMP9 protein] (PMID 12745093)
- the compound inhibits the reaction [TNF protein results in increased expression of MMP9 mRNA] (PMID 12745093)
- the compound inhibits the reaction [Glucose affects the localization of NCF1 protein] (PMID 17916771)
- the compound inhibits the reaction [N-Formylmethionine Leucyl-Phenylalanine affects the localization of NCF1 protein] (PMID 25980585)
- the compound inhibits the reaction [Tetradecanoylphorbol Acetate affects the localization of NCF1 protein] (PMID 25980585)
- the compound inhibits the reaction [Hydrogen Peroxide results in increased activity of [RELA protein binds to NFKB1 protein]] (PMID 11961005)
- the compound inhibits the reaction [Norepinephrine affects the localization of NFKB1 protein] (PMID 23114885)
- the compound inhibits the reaction [Tetradecanoylphorbol Acetate results in increased activity of [NFKB1 protein binds to RELA protein]] (PMID 14527959)
- the compound affects the reaction [NTS protein results in increased chemical synthesis of Inositol Phosphates] (PMID 18313772)
- the compound inhibits the reaction [Tetradecanoylphorbol Acetate results in decreased activity of NTS protein] (PMID 18313772)
- Sucrose promotes the reaction [the compound results in increased activity of NTS protein] (PMID 18313772)
- the compound inhibits the reaction [Cadmium Chloride affects the localization of OCLN protein] (PMID 25851441)
- the compound inhibits the reaction [Cadmium Chloride results in increased phosphorylation of OCLN protein] (PMID 25851441)
- the compound inhibits the reaction [puag-haad results in increased expression of OCLN mRNA] (PMID 28780155)
- the compound inhibits the reaction [puag-haad results in increased expression of OCLN protein] (PMID 28780155)
- the compound inhibits the reaction [Fenretinide results in increased cleavage of PARP1 protein] (PMID 16407847)
- the compound inhibits the reaction [Leukotriene D4 results in increased phosphorylation of and results in increased activity of PDGFRB protein] (PMID 12223454)
- the compound inhibits the reaction [Tetradecanoylphorbol Acetate inhibits the reaction [benz(a)anthracene results in increased expression of PGR mRNA]] (PMID 22643241)
- the compound inhibits the reaction [Tetradecanoylphorbol Acetate results in increased expression of PPARG protein] (PMID 16945329)
- the compound inhibits the reaction [Glucose results in increased expression of PRKCB protein] (PMID 16285992)
- the compound inhibits the reaction [Glucose results in increased expression of PRKCB protein alternative form] (PMID 16285992)
- the compound affects the reaction [Tetradecanoylphorbol Acetate affects the phosphorylation of PRKCD protein] (PMID 15380616)
- the compound inhibits the reaction [Glucose results in increased expression of PRKCD protein] (PMID 16285992)
- the compound inhibits the reaction [puag-haad results in increased expression of PRKCD mRNA] (PMID 28780155)
- the compound inhibits the reaction [puag-haad results in increased expression of PRKCE mRNA] (PMID 28780155)
- the compound affects the reaction [Tetradecanoylphorbol Acetate affects the phosphorylation of PRKD1 protein] (PMID 15380616)
- the compound inhibits the reaction [Aflatoxin B1 results in increased expression of PTGS2 protein] (PMID 27818125)
- the compound inhibits the reaction [manganese chloride results in increased expression of PTGS2 protein] (PMID 19084589)
- the compound inhibits the reaction [NCX 4040 results in increased expression of PTGS2 protein] (PMID 19576865)
- the compound inhibits the reaction [PTH protein results in decreased uptake of Phosphates] (PMID 27432882)
- the compound inhibits the reaction [Glucose affects the localization of RAC1 protein] (PMID 17916771)
- the compound inhibits the reaction [VEGFA protein affects the localization of RELA protein] (PMID 15308628)
- [Tretinoin co-treated with the compound] results in decreased phosphorylation of RXRA protein (PMID 15225641)
- the compound inhibits the reaction [Glucose results in increased expression of SELE mRNA] (PMID 16285992)
- the compound inhibits the reaction [Glucose results in increased expression of SELE protein] (PMID 16285992)
- the compound inhibits the reaction [Paclitaxel results in increased expression of SOD2 mRNA] (PMID 9852137)
- the compound inhibits the reaction [Tetradecanoylphorbol Acetate results in increased expression of SOD2 mRNA] (PMID 15330761)
- the compound inhibits the reaction [Tetradecanoylphorbol Acetate results in increased expression of SOD2 protein] (PMID 15330761)
- the compound inhibits the reaction [Vinblastine results in increased expression of SOD2 mRNA] (PMID 9852137)
- the compound inhibits the reaction [Vincristine results in increased expression of SOD2 mRNA] (PMID 9852137)
- the compound promotes the reaction [VEGFA protein results in increased expression of SOD2 mRNA] (PMID 15308628)
- the compound inhibits the reaction [Tretinoin results in increased activity of STS protein] (PMID 16178010)
- the compound inhibits the reaction [Tetradecanoylphorbol Acetate promotes the reaction [benz(a)anthracene results in increased expression of TFF1 mRNA]] (PMID 22643241)
- the compound inhibits the reaction [Tetradecanoylphorbol Acetate promotes the reaction [benz(a)anthracene results in increased expression of TFF1 protein]] (PMID 22643241)
- the compound inhibits the reaction [Cadmium Chloride affects the localization of TJP1 protein] (PMID 25851441)
- the compound inhibits the reaction [puag-haad results in increased expression of TJP1 mRNA] (PMID 28780155)
- the compound inhibits the reaction [puag-haad results in increased expression of TJP1 protein] (PMID 28780155)
- the compound results in decreased degradation of and results in increased expression of TP53 protein (PMID 16055726)
- the compound inhibits the reaction [Glucose results in increased expression of VCAM1 mRNA] (PMID 16285992)
- the compound inhibits the reaction [Glucose results in increased expression of VCAM1 protein] (PMID 16285992)
- the compound inhibits the reaction [[Ethanol co-treated with sodium arsenite] results in increased expression of VEGFA mRNA] (PMID 18210215)
- the compound inhibits the reaction [VEGFA protein results in increased abundance of phosphatidylbutanol] (PMID 14704231)
- the compound inhibits the reaction [bisphenol A results in increased expression of YY1 protein] (PMID 32363662)

Effects on cell and tissue processes:
- the compound inhibits the reaction [Glucose results in increased activation of protein kinase C activity], in Human Umbilical Vein Endothelial Cells, Cells, Cultured (PMID 16285992)
- the compound results in decreased activation of protein kinase C activity, in Caco-2 Cells (PMID 28780155)
- the compound inhibits the reaction [bryostatin 1 promotes the reaction [Arsenic Trioxide results in increased apoptotic process]], in U937 Cells (PMID 14610070)
- the compound inhibits the reaction [Tetradecanoylphorbol Acetate promotes the reaction [Arsenic Trioxide results in increased apoptotic process]], in U937 Cells (PMID 14610070)
- the compound inhibits the reaction [Tetradecanoylphorbol Acetate promotes the reaction [Cadmium Chloride results in increased apoptotic process]], in U937 Cells (PMID 14610070)
- the compound inhibits the reaction [Tetradecanoylphorbol Acetate results in increased apoptotic process], in U937 Cells (PMID 11139146)
- the compound promotes the reaction [romidepsin results in increased apoptotic process], in Epithelium, Cell Line, Tumor (PMID 15014036)
- the compound promotes the reaction [Tetradecanoylphorbol Acetate inhibits the reaction [Doxorubicin results in increased apoptotic process]], in U937 Cells (PMID 14610070)
- the compound inhibits the reaction [Diosgenin affects calcium ion homeostasis], in Prostate, Cell Line, Tumor, Intracellular Space (PMID 31709706)
- the compound inhibits the reaction [Timolol results in increased calcium ion import], in Prostate, Cell Line, Tumor (PMID 30394170)
- the compound inhibits the reaction [Calcitriol promotes the reaction [Capsaicin results in increased cell differentiation]], in HL-60 Cells (PMID 11408028)
- the compound inhibits the reaction [Capsaicin promotes the reaction [Calcitriol results in increased cell differentiation]], in HL-60 Cells (PMID 11408028)
- the compound inhibits the reaction [Capsaicin promotes the reaction [Tretinoin results in increased cell differentiation]], in HL-60 Cells (PMID 11408028)
- the compound inhibits the reaction [Tretinoin promotes the reaction [Capsaicin results in increased cell differentiation]], in HL-60 Cells (PMID 11408028)
- the compound inhibits the reaction [Ketamine results in decreased cell population proliferation], in Aorta, Muscle, Smooth, Vascular, Cells, Cultured (PMID 15502039)
- the compound inhibits the reaction [[3,4-dimethylphenol affects cellular calcium ion homeostasis] which results in increased abundance of Calcium], in Kidney Tubules, Proximal, Cell Line, Transformed (PMID 33906515)
- the compound inhibits the reaction [Glucose results in increased DNA modification], in Human Umbilical Vein Endothelial Cells, Cells, Cultured (PMID 16285992)
- [the compound inhibits the reaction [Glucose results in increased DNA modification]] which results in increased abundance of 8-Hydroxy-2'-Deoxyguanosine, in Human Umbilical Vein Endothelial Cells, Cells, Cultured (PMID 16285992)
- the compound inhibits the reaction [[Tetradecanoylphorbol Acetate affects folic acid transport] which results in decreased uptake of Folic Acid], in Retina, Cell Line, Tumor (PMID 18207340)
- the compound results in decreased neuron projection arborization, in Neural Stem Cells, Cell Line (PMID 27903287)
- the compound results in decreased neuron projection extension, in Neural Stem Cells, Cell Line (PMID 27903287)
- the compound inhibits the reaction [2,5-dimethylphenol results in increased positive regulation of calcium ion transport into cytosol], in PC-3 Cells (PMID 27310574)
- the compound results in decreased positive regulation of cell population proliferation, in Neural Stem Cells, Cell Line (PMID 27903287)
- the compound inhibits the reaction [Eugenol results in increased positive regulation of cytosolic calcium ion concentration], in Neuroglia, Cell Line, Tumor (PMID 25455450)
- the compound inhibits the reaction [Resveratrol results in increased positive regulation of cytosolic calcium ion concentration], in Mouth, Cell Line, Tumor (PMID 24925362)
- the compound inhibits the reaction [Tetradecanoylphorbol Acetate affects positive regulation of ERK1 and ERK2 cascade], in MCF-7 Cells (PMID 23288142)
- the compound inhibits the reaction [puag-haad results in increased positive regulation of intestinal epithelial structure maintenance], in Caco-2 Cells (PMID 28780155)
- the compound results in increased positive regulation of neuron death, in Neural Stem Cells, Cell Line (PMID 27903287)
- the compound results in decreased positive regulation of neuron maturation, in Neural Stem Cells, Cell Line (PMID 27903287)
- the compound results in decreased positive regulation of neuron projection development, in Neural Stem Cells, Cell Line (PMID 27903287)
- the compound inhibits the reaction [N-Formylmethionine Leucyl-Phenylalanine results in increased positive regulation of protein kinase C activity], in Neutrophils, Cells, Cultured (PMID 25980585)
- the compound inhibits the reaction [Sucrose results in increased positive regulation of protein kinase C activity], in Prostate, Cell Line, Tumor (PMID 18313772)
- the compound inhibits the reaction [Tetradecanoylphorbol Acetate results in increased positive regulation of protein kinase C activity], in Neutrophils, Cells, Cultured (PMID 25980585)
- the compound inhibits the reaction [Tetradecanoylphorbol Acetate results in increased positive regulation of protein kinase C activity], in Prostate, Cell Line, Tumor (PMID 18313772)
- [the compound results in increased activity of NTS protein] which results in increased positive regulation of receptor internalization, in Prostate, Cell Line, Tumor (PMID 18313772)
- [[the compound results in increased activity of NTS protein] which results in increased positive regulation of receptor internalization] which results in increased uptake of NTS protein, in Prostate, Cell Line, Tumor (PMID 18313772)
- the compound inhibits the reaction [2,5-dimethylphenol results in increased positive regulation of release of sequestered calcium ion into cytosol], in PC-3 Cells (PMID 27310574)
- the compound results in decreased protein kinase C signaling, in Prostate, Cell Line, Tumor (PMID 18313772)
- the compound inhibits the reaction [Smoke analog affects regulation of calcium ion transport], in Endothelial Cells, Cell Line (PMID 25758670)

Compound: bisindolylmaleimide I (MeSH C070515)
